Target: SLC25A11
Organism: Homo sapiens
Identifier: Q02978
Protein name: Mitochondrial 2-oxoglutarate/malate carrier protein

Regulation collected from pathway and interaction resources:
- AR (Androgen receptor) regulates transcription of SLC25A11 [DoRothEA-reviews, DoRothEA confidence A; PMID 17721441]
- Binding partners, no direction known: CDKN1A [HPRD, SPIKE; PMID 16169070]; COPA [HPRD, SPIKE; PMID 16169070]

Intercellular roles and location: intracellular, receptor, transmembrane